chitin degradation locus of Vibrio cholerae (PUL0381)
=====================================================

Experimentally studied polysaccharide utilization locus (dbCAN-PUL).
Substrate: chitin
Direction: degradation
Organism: Vibrio cholerae
Genome: NC_002505.1, 1355388-1361117
Loci: VC1280-VC1286
Evidence: microarray, gene deletion mutant and growth assay
PMID: 14983042
CAZyme families: CE4,GH4
Paper: The Vibrio cholerae chitin utilization program. 14983042, Proc Natl Acad Sci U S A. 2004 Feb 24;101(8):2524-9. doi: 10.1073/pnas.0308707101.

Chitin, an insoluble polymer of GlcNAc, is an abundant source of carbon, nitrogen, and energy for marine microorganisms. Microarray expression profiling and mutational studies of Vibrio cholerae growing on a natural chitin surface, or with the soluble chitin oligosaccharides (GlcNAc)(2-6), GlcNAc, or the glucosamine dimer (GlcN)2 identified three sets of differentially regulated genes. We show that (i) ChiS, a sensor histidine kinase, regulates expression of the (GlcNAc)(2-6) gene set, including a (GlcNAc)2 catabolic operon, two extracellular chitinases, a chitoporin, and a PilA-containing type IV pilus, designated ChiRP (chitin-regulated pilus) that confers a significant growth advantage to V. cholerae on a chitin surface; (ii) GlcNAc causes the coordinate expression of genes involved with chitin chemotaxis and adherence and with the transport and assimilation of GlcNAc; (iii) (GlcN)2 induces genes required for the transport and catabolism of nonacetylated chitin residues; and (iv) the constitutively expressed MSHA pilus facilitates adhesion to the chitin surface independent of surface chemistry. Collectively, these results provide a global portrait of a complex, multistage V. cholerae program for the efficient utilization of chitin.

Genes in order:

VC_RS06245 (cod), 1-1296 (-): CAZyme, CE4
VC_RS06250, 1539-1844 (+): transporter, TC 4.A.3.2.6
VC_RS06255, 1932-3263 (+): transporter, TC 4.A.3.2.6
VC_RS06260, 3310-3645 (+): transporter, TC 4.A.3.2.6
VC_RS06265, 3627-4949 (+): CAZyme, GH4
VC_RS06270 (chbG), 4972-5730 (+): chitin disaccharide deacetylase